Reaction: H2O + O2 + Abscisic aldehyde <-> H2O2 + Abscisate (SABIO-RK)

Arabidopsis thaliana: abscisic-aldehyde oxidase (EC 1.2.3.14), AAO3 (Q7G9P4). Source: Abscisic aldehyde oxidase in leaves of Arabidopsis thaliana (PMID 10972874).
  Abscisic aldehyde + O2 + H2O => Abscisate + H2O2; tissue leaf; recombinant; pH 7.4, 25 °C; Km(Abscisic aldehyde) 5.1e-07 M